Reaction: alpha-D-glucose 1,6-bisphosphate + H(+) + (2R)-3-phosphoglycerate = alpha-D-glucose 1-phosphate + (2R)-3-phospho-glyceroyl phosphate
Mass and charge balanced.

The same reaction in each source database:
- KEGG: 3-Phospho-D-glyceroyl phosphate + D-Glucose 1-phosphate <=> 3-Phospho-D-glycerate + alpha-D-Glucose 1,6-bisphosphate
- MetaCyc: alpha-D-glucopyranose 1-phosphate + 3-phospho-D-glyceroyl phosphate = H+ + alpha-D-glucose 1,6-bisphosphate + 3-phospho-D-glycerate
- Rhea: (2R)-3-phospho-glyceroyl phosphate + alpha-D-glucose 1-phosphate = alpha-D-glucose 1,6-bisphosphate + (2R)-3-phosphoglycerate + H(+)
- ModelSEED: Glucose-1-phosphate + 1,3-Bisphospho-D-glycerate = H+ + 3-Phosphoglycerate + D-glucose-1,6-biphosphate

Names: 3-phospho-D-glyceroyl-phosphate:alpha-D-glucose-1-phosphate 6-phosphotransferase; glucose-1,6-bisphosphate synthase
EC numbers: 2.7.1.106 (glucose-1,6-bisphosphate synthase)
Source identifiers: KEGG R01660, MetaCyc GLUCOSE-16-BISPHOSPHATE-SYNTHASE-RXN, Rhea 16769, ModelSEED rxn39305
MetaNetX MNXR189115
